IMP biosynthesis via de novo pathway in Thermomicrobium roseum (strain ATCC 27502 / DSM 5159 / P-2)

Class: Purine metabolism

Sub-pathway: 5-amino-1-(5-phospho-D-ribosyl)imidazole from N(2)-formyl-N(1)-(5-phospho-D-ribosyl)glycinamide
Step 1 of 2: Phosphoribosylformylglycinamidine synthase subunit PurL, gene purL (trd_0749), UniProt B9KZ38, EC 6.3.5.3
  N(2)-formyl-N(1)-(5-phospho-beta-D-ribosyl)glycinamide + L-glutamine + ATP + H2O = 2-formamido-N(1)-(5-O-phospho-beta-D-ribosyl)acetamidine + L-glutamate + ADP + phosphate + H(+) [RHEA:17129]
  Location: Cytoplasm
  Evidence for the pathway: by sequence model
Step 1 of 2: Phosphoribosylformylglycinamidine synthase subunit PurQ, gene purQ (trd_0748), UniProt B9KZ37, EC 6.3.5.3, 3.5.1.2
  N(2)-formyl-N(1)-(5-phospho-beta-D-ribosyl)glycinamide + L-glutamine + ATP + H2O = 2-formamido-N(1)-(5-O-phospho-beta-D-ribosyl)acetamidine + L-glutamate + ADP + phosphate + H(+) [RHEA:17129]
  L-glutamine + H2O = L-glutamate + NH4(+) [RHEA:15889]
  Location: Cytoplasm
  Evidence for the pathway: by sequence model
